Caption: Conversion of methanol to PHB by RuMP pathway (A) and MCC pathway (B) calculated using flux balance analysis of an extended E. coli metabolic network. The C1 assimilation module contained enzymes Mdh (methanol dehydrogenase) and Hps-phi fusion (the fusion protein of hexulose-6-phosphate synthase and 6-phospho-3-hexuloisomerase). The NOG module contained the enzyme Fxpk (phosphoketolase). The PHB production module contained phaA (3-ketothiolase), phaB (acetoacetyl-CoA reductase), and phaC (PHB synthase). Numbers indicate the flux distribution of PHB synthesis from methanol. RpiA, ribose-5-phosphate isomerase A; Tkt, transketolase; Tal, transaldolase; Rpe, ribose-5-phosphate 3-epimerase; TktA, transketolase A; TalB, transaldolase B; Fald, formaldehyde; H6P, hexulose-6-phosphate; F6P, fructose-6-phosphate; FBP, fructose 1,6-bisphosphate; G3P, glyceraldehyde 3-phosphate; DHAP, dihydroxy acetone phosphate; Pyr, Pyruvate; AcCoA, acetyl-CoA; E4P, erythorse 4-phosphate; Ru5P, ribulose-5-phosphate; R5P, ribose-5-phosphate; Xu5P, xylulose-5-phosphate; sedoheptulose-7-phosphate; AaCoA, Acetoacetyl-CoA; 3HBCoA, 3-Hydroxybutanoyl-CoA.
Paper: Engineering Escherichia coli for Poly-β-hydroxybutyrate Production from Methanol. Jiaying Wang, et al. Bioengineering (Basel). 2023 Apr;10(4):415. PMC10135841, F1
Pathway figure: Engineering Escherichia coli for Poly-Beta-hydroxybutyrate Production from Methanol
